Organism: Mus musculus
Source: miRTarBase
Content: experimentally tested microRNA to target interactions; genes are those of the organism named

Repressed targets with strong evidence (2):
- Pdk1 (pyruvate dehydrogenase kinase, isoenzyme 1): Luciferase reporter assay, qRT-PCR, Western blot; PMID 27338735
- Srsf1 (serine and arginine-rich splicing factor 1): Luciferase reporter assay, Microarray, Western blot, qRT-PCR; PMID 20923760

Weak evidence from HITS-CLIP, PMID 21258322 (4):
- Ccdc50 (coiled-coil domain containing 50)
- Pi15 (peptidase inhibitor 15)
- Prlr (prolactin receptor)
- Rasal2 (RAS protein activator like 2)

Weak evidence from HITS-CLIP, PMID 23597149 (1):
Elovl1

Weak evidence from HITS-CLIP, PMID 25083871 (2):
- Gjc3 (gap junction protein, gamma 3)
- Nav2 (neuron navigator 2)

microRNA: mmu-miR-28a-5p
